Caption: Phytochemical modulation of cancer metabolic reprogramming. Phytochemicals reprogram cellular metabolism, suppress biosynthetic pathways, and enhance mitochondrial function. Red arrows indicate suppression, while green arrows signify enhancement of metabolic processes. Glycolysis is downregulated, reducing glucose uptake via glucose transporter 1 (GLUT1), as well as pyruvate and lactate production, which lowers acidosis. The pentose phosphate pathway (PPP) is inhibited, decreasing ribulose-5-phosphate formation and nucleotide synthesis, thereby limiting rapid proliferation. Glutaminolysis, the conversion of glutamine to glutamate and its entry into the tricarboxylic acid (TCA) cycle and fatty acid synthesis are also suppressed, reducing glutamine-driven anaplerosis and lipid biosynthesis. Conversely, oxidative phosphorylation and the TCA cycle are enhanced, promoting adenosine triphosphate (ATP) production, restoring redox balance, and ensuring efficient energy generation. Key intermediates shown include alpha-ketoglutarate (α-KG), oxaloacetate (OAA), fumarate, succinate, and citrate. Acetyl coenzyme A (Acetyl-CoA) links glycolysis and lipid metabolism. These metabolic shifts create an unfavorable environment for cancer cell survival, thereby supporting cellular health and longevity. This figure summarizes the overall metabolic landscape influenced by phytochemicals as presented throughout the review
Paper: Plant-Derived Modulators of Tumor Metabolism as Novel, Efficacious, and Low-Toxicity Therapeutic Agents for Cancer Treatment. Tania Mmapule Maphoso, et al. Molecules. 2026 May;31(9). PMC13165046, F4
Pathway figure: Phytochemical modulation of cancer metabolic reprogramming
